Automatic matches of the figure's words to Homo sapiens gene names (unchecked): AOX1, SLC25A29, HSPA5, TAM, STIM1, LPO, RPLP0, GPX4, SOD1, SOD2, SOD3, CYREN

Caption: The synthetic pathway of HMnO2@CaO2 and schematic illustration of antitumor responses
Paper: Ion interference induced by Ca-Mn nanoplatform enhances ferroptosis and promotes immune response for osteosarcoma treatment. Minyi Zhang, et al. J Adv Res. 2026 Mar;81(NA). PMC12958199, S1
Pathway figure: Ion interference induced by Ca-Mn nanoplatform enhances ferroptosis and promotes immune response for osteosarcoma treatment
